MNXR199623: glycosylceramidase

Reaction: (2S)-naringenin 7-O-beta-D-glucoside + H2O = D-glucose + (2S)-naringenin
Mass and charge balanced.
Compounds:
- (2S)-naringenin 7-O-beta-D-glucoside (MNXM1108310; chebi:28327), C21H22O10, charge 0, SMILES O=C1C[C@@H](C2=CC=C(O)C=C2)OC2=C1C(O)=CC(O[C@@H]1O[C@H](CO)[C@@H](O)[C@H](O)[C@H]1O)=C2
- H2O (WATER; mnx:WATER), H2O, charge 0, SMILES [H]O[H]
- D-glucose (MNXM1364061; chebi:4167), C6H12O6, charge 0, SMILES OC[C@H]1OC(O)[C@H](O)[C@@H](O)[C@@H]1O
- (2S)-naringenin (MNXM738152; chebi:17846), C15H12O5, charge 0, SMILES O=C1C[C@@H](C2=CC=C(O)C=C2)OC2=CC(O)=CC(O)=C12
EC numbers: 3.2.1.62 (glycosylceramidase)

The same reaction in each source database:
- MetaCyc RXN-22891: prunin + H2O => (2S)-naringenin + D-glucopyranose
